(D/LGal)2 (D/LGalA)2 (D/LRha)2
KEGG glycan G06735

[Properties]
* Mass: 986.8
* Composition: (D/LGal)2 (D/LGalA)2 (D/LRha)2

[Cross-references]
* CCSD
* GlyTouCan: G91841HO
* JCGGDB: JCGG-STR027820
